Poikiloderma with neutropenia
KEGG disease H00793
Category: Skin disease

Poikiloderma with neutropenia is an inherited genodermatosis found in Navajo people. It is characterized by erythematous rash that appears in the first year of life. The rash starts from the limbs and spreads to the trunk and the face, evolving into poikiloderma. Patients with this disease have recurrent bacterial infections and chronic neutropenia. It has been reported mutations in USB1 cause this condition.

Genes:
* USB1 (U6 snRNA biogenesis phosphodiesterase 1)

Classification:
* Human diseases in ICD-11 classification > 14 Diseases of the skin > Genetic and developmental disorders affecting the skin > Genetic syndromes affecting the skin > EC10  Genetic syndromes with poikiloderma

Comment:
* Dyskeratosis congenita (H00507) and Rothmund-Thomson syndrome (H00296) display clinical overlap with this disease.

Cross-references:
* ICD-11: EC10
* MeSH: C565820
* OMIM: 604173

References:
* Chantorn R and Shwayder T. Poikiloderma with neutropenia: report of three cases including one with calcinosis cutis. Pediatr Dermatol 29:463-72 (2012) doi:10.1111/j.1525-1470.2011.01513.x
* Arnold AW et al. Poikiloderma with neutropenia: a novel C16orf57 mutation and clinical diagnostic criteria. Br J Dermatol 163:866-9 (2010) doi:10.1111/j.1365-2133.2010.09929.x
* Walne AJ et al. Mutations in C16orf57 and normal-length telomeres unify a subset of patients with dyskeratosis congenita, poikiloderma with neutropenia and Rothmund-Thomson syndrome. Hum Mol Genet 19:4453-61 (2010) doi:10.1093/hmg/ddq371
* Van Hove JL et al. Clericuzio type poikiloderma with neutropenia is distinct from Rothmund-Thomson syndrome. Am J Med Genet A 132A:152-8 (2005) doi:10.1002/ajmg.a.30430
